Reactions and enzymes of one metabolic pathway
- UDP-N-acetylglucosamine-undecaprenyl-phosphate N-acetylglucosaminephosphotransferase (EC 2.7.8.33) [Escherichia coli K-12 wecA; Bacillus subtilis subsp. subtilis str. 168 tagO]: UDP-N-acetyl-alpha-D-glucosamine + ditrans,octacis-undecaprenyl phosphate = UMP + N-acetyl-alpha-D-glucosaminyl-diphospho-ditrans,octacis-undecaprenol
   note: natural substrates
   ids: KEGG R08856; MetaCyc GLCNACPTRANS-RXN; BRENDA BR49478
-  (EC 2.4.1.M15): UDP-alpha-D-galactose + alpha-D-GalNAc-PP-Und = beta-D-Gal-(1rarr3)-alpha-D-GalNAc-PP-Und + UDP + H+
   note: natural substrates
   ids: MetaCyc RXN-15659
-  (EC 2.4.1): UDP-alpha-D-galactose + alpha-Neu5Ac-(2rarr3)-beta-D-Gal-(1rarr3)-alpha-D-GalNAc-PP-Und = alpha-D-Gal-(1rarr4)-alpha-Neu5Ac-(2rarr3)-beta-D-galactosyl-(1rarr3)-N-acetyl-alpha-D-galactosaminyl-PP-Und + UDP + H+
   note: natural substrates
   ids: MetaCyc RXN-22073
-  (EC 2.4.1): CMP-N-acetyl-beta-neuraminate + beta-D-Gal-(1rarr3)-alpha-D-GalNAc-PP-Und = CMP + alpha-Neu5Ac-(2rarr3)-beta-D-Gal-(1rarr3)-alpha-D-GalNAc-PP-Und + H+
   note: natural substrates
   ids: MetaCyc RXN-21907
-  (EC 2.3.1): acetyl-CoA + alpha-D-Gal-(1rarr4)-alpha-Neu5Ac-(2rarr3)-beta-D-galactosyl-(1rarr3)-N-acetyl-alpha-D-galactosaminyl-PP-Und = alpha-D-Gal-(1rarr4)-alpha-Neu5,7,9Ac3-(2rarr3)-beta-D-galactosyl-(1rarr3)-N-acetyl-alpha-D-galactosaminyl-PP-Und + coenzyme A
   note: natural substrates
   ids: MetaCyc RXN-22075
- N-acetyl-alpha-D-glucosaminyl-diphospho-ditrans,octacis-undecaprenol 4-epimerase (EC 5.1.3.26): N-acetyl-alpha-D-glucosaminyl-diphospho-ditrans,octacis-undecaprenol = N-acetyl-alpha-D-galactosaminyl-diphospho-ditrans,octacis-undecaprenol
   note: natural substrates
   ids: MetaCyc RXN-14572; BRENDA BR50723
- no enzyme assigned: alpha-D-Gal-(1rarr4)-alpha-Neu5Ac-(2rarr3)-beta-D-galactosyl-(1rarr3)-N-acetyl-alpha-D-galactosaminyl-PP-Und + H+ = alpha-D-Gal-(1rarr4)-alpha-Neu5Ac-(2rarr3)-beta-D-galactosyl-(1rarr3)-N-acetyl-alpha-D-galactosaminyl-PP-Und + H+
   note: natural substrates
   ids: MetaCyc TRANS-RXN-443
-  (EC 2.4.99): alpha-D-Gal-(1rarr4)-alpha-Neu5,7,9Ac3-(2rarr3)-beta-D-galactosyl-(1rarr3)-N-acetyl-alpha-D-galactosaminyl-PP-Und = Escherichia coli serotype O:104 O antigen + di-trans,octa-cis-undecaprenyl diphosphate + H+
   note: natural substrates, protein
   ids: MetaCyc RXN-22074
Gene names in square brackets are Swiss-Prot proteins with that EC number.

Pathway: Escherichia coli serotype O:104 O antigen biosynthesis (MetaCyc pathway; reactions matched in BKMS-react)